Coenzyme A biosynthesis in Francisella tularensis subsp. holarctica (strain LVS)

Class: Cofactor biosynthesis

Sub-pathway: CoA from (R)-pantothenate
Step 1 of 5: Type III pantothenate kinase 1, gene coaX1 (FTL_0671), UniProt Q2A4C9, EC 2.7.1.33
  (R)-pantothenate + ATP = (R)-4'-phosphopantothenate + ADP + H(+) [RHEA:16373]
  Cofactors: NH4(+), K(+)
  Location: Cytoplasm
  Function: Catalyzes the phosphorylation of pantothenate (Pan), the first step in CoA biosynthesis.
  Evidence for the pathway: by sequence model
Step 1 of 5: Type III pantothenate kinase 2, gene coaX2 (FTL_1665), UniProt Q2A1V2, EC 2.7.1.33
  (R)-pantothenate + ATP = (R)-4'-phosphopantothenate + ADP + H(+) [RHEA:16373]
  Cofactors: NH4(+), K(+)
  Location: Cytoplasm
  Evidence for the pathway: by sequence model
Step 4 of 5: Phosphopantetheine adenylyltransferase, gene coaD (FTL_1330), UniProt Q2A2Q6, EC 2.7.7.3
  (R)-4'-phosphopantetheine + ATP + H(+) = 3'-dephospho-CoA + diphosphate [RHEA:19801]
  Cofactors: Mg(2+)
  Location: Cytoplasm
  Evidence for the pathway: by sequence model
